MNXR196920: coumarate acyltransferase

Reaction: (E)-4-coumaroyl-CoA + (E)-4-coumaroyl alcohol = 4-coumaryl-4-coumarate + CoA
Mass and charge balanced.
Compounds:
- (E)-4-coumaroyl-CoA (MNXM1363816; chebi:85008), C30H38N7O18P3S, charge -4, SMILES CC(C)(COP(=O)([O-])OP(=O)([O-])OC[C@H]1O[C@@H](N2C=NC3=C2N=CN=C3N)[C@H](O)[C@@H]1OP(=O)([O-])[O-])[C@@H](O)C(=O)NCCC(=O)NCCSC(=O)/C=C/C1=CC=C(O)C=C1
- (E)-4-coumaroyl alcohol (MNXM1368977; chebi:64555), C9H10O2, charge 0, SMILES OC/C=C/C1=CC=C(O)C=C1
- 4-coumaryl-4-coumarate (MNXM147385; metacycM:CPD-17610), C18H16O4, charge 0, SMILES O=C(/C=C/C1=CC=C(O)C=C1)OC/C=C/C1=CC=C(O)C=C1
- CoA (MNXM727276; chebi:57287), C21H32N7O16P3S, charge -4, SMILES CC(C)(COP(=O)([O-])OP(=O)([O-])OC[C@H]1O[C@@H](N2C=NC3=C2N=CN=C3N)[C@H](O)[C@@H]1OP(=O)([O-])[O-])[C@@H](O)C(=O)NCCC(=O)NCCS
EC numbers: 2.3.1

The same reaction in each source database:
- MetaCyc RXN-16366 (coumarate acyltransferase): 4-coumaryl alcohol + (E)-4-coumaroyl-CoA => 4-coumaryl-4-coumarate + coenzyme A
- ModelSEED rxn47844 (coumarate acyltransferase): 4-Coumaroyl-CoA + p-Coumaryl alcohol = CoA + 4-coumaryl-4-coumarate
